# lithocholate,[reduced NADPH---hemoprotein reductase]:oxygen oxidoreductase (6beta-hydroxylating)
KEGG reaction R07203

Equation:
Lithocholic acid + [Reduced NADPH---hemoprotein reductase] + Oxygen <=> Murideoxycholate + [Oxidized NADPH---hemoprotein reductase] + H2O

Compounds:
- H2O (C00001, H2O)
- Oxygen (C00007, O2)
- [Reduced NADPH---hemoprotein reductase] (C03024)
- [Oxidized NADPH---hemoprotein reductase] (C03161)
- Lithocholic acid (C03990, C24H40O3)
- Murideoxycholate (C15515, C24H40O4)

Substrate-product pairs:
- Lithocholic acid / Murideoxycholate (RC00661)

Enzymes:
- lithocholate 6beta-hydroxylase (EC 1.14.14.138)

Cross-references:
- RHEA: 18860
